SynGO synapse annotation of Ncan
GO-CAM causal activity model. Organism: Mus musculus.
Rationale: Neurocan inhibits Sema3F-induced spine retraction. Fig. 3 A shows apical dendrites and spines of mouse cortical neurons expressing EGFP in cultures treated with Fc or Sema3F-Fc. Pretreatment with 20 nM Neurocan prevented Sema3F-Fc induced spine collapse but did not affect spine density in Fc-treated control cultures. (B) Quantification of experiment in panel A, showing significant reduction in mean spine density upon Sema3F-Fc treatment by Neurocan. (C) NrCAM enhances Neurocan action as lower concentrations of Neurocan (8 nM) have a similar effect in preventing Sema3F-Fc induced spine collapse and did not affect spine density in Fc-treated control cultures. Related to annotations ID 1889 and ID 2762. Experimental description: "C57BL/6 WT mice (P18 and P80) were anesthetized and perfused transcardially with phosphate buffer..." p.2
Gene products: Ncan

Annotated activities:
1. activity of Ncan [PMID 30356641]
   part of: regulation of postsynapse organization (occurs in glutamatergic synapse (part of cerebral cortex)) [PMID 30356641]